Hdac6: innate immunity interactions
Curated in InnateDB. Organism: Mus musculus.

Hdac6 interacts with Myd88 (physical association). anti bait coimmunoprecipitation, macrophage, ascites, PMID 20837465
Hdac6 interacts with Nxn (physical association). anti tag coimmunoprecipitation, fibroblast, embryonic fibroblast cell line, PMID 20400501
MYD88 interacts with Hdac6 (physical association). anti tag coimmunoprecipitation, epithelial cell, embryonic kidney cell line, PMID 20837465